DDB1 (damage specific DNA binding protein 1)
Homo sapiens, CollecTRI2

Regulator class: candidate transcription cofactor
Content: signed links from curated resources and from text mining of abstracts (ExTRI2); counts in brackets are statements of an increase or a decrease

Activated targets (14):
- APOB (apolipoprotein B): ExTRI2 (2 up, 0 down); PMID 9020796
- BBC3 (BCL2 binding component 3): ExTRI2; PMID 36688959
- CCND1 (cyclin D1): ExTRI2; PMID 37993427
- CDKN2A (cyclin dependent kinase inhibitor 2A): ExTRI2, TRRUST (3 up, 0 down); PMID 19208841
- CIDEA (cell death inducing DFFA like effector a): ExTRI2; PMID 28623141
- CIDEC (cell death inducing DFFA like effector c): ExTRI2; PMID 28623141
- E2F1 (E2F transcription factor 1): ExTRI2; PMID 11564859
- ETS1 (ETS proto-oncogene 1, transcription factor): ExTRI2; PMID 10930665
- FMOD (fibromodulin): ExTRI2; PMID 19041686
- FOXO1 (forkhead box O1): ExTRI2 (2 up, 0 down); PMID 28790135
- IKZF1 (IKAROS family zinc finger 1): ExTRI2; PMID 28087699, 28530236
- IKZF3 (IKAROS family zinc finger 3): ExTRI2; PMID 28087699, 28530236
- MAPK1 (mitogen-activated protein kinase 1): ExTRI2; PMID 18332868
- SYT17 (synaptotagmin 17): ExTRI2; PMID 29370161

Repressed targets (31):
- BARD1 (BRCA1 associated RING domain 1): ExTRI2; PMID 35487060
- BCL2 (BCL2 apoptosis regulator): ExTRI2 (0 up, 3 down); PMID 24249678
- BMAL1 (basic helix-loop-helix ARNT like 1): ExTRI2; PMID 26431207
- CCDC137 (coiled-coil domain containing 137): ExTRI2; PMID 32538781
- CDH1 (cadherin 1): ExTRI2; PMID 20395298
- CDKN1A (cyclin dependent kinase inhibitor 1A): ExTRI2 (1 up, 1 down); PMID 22384083, 19332548
- CDKN1B (cyclin dependent kinase inhibitor 1B): ExTRI2 (0 up, 7 down); PMID 32479761, 21237244, 16537899
- CDT1 (chromatin licensing and DNA replication factor 1): ExTRI2 (0 up, 3 down); PMID 16940174, 18703516, 16482215, 16407242
- CHEK1 (checkpoint kinase 1): ExTRI2 (0 up, 2 down); PMID 19276361, 25024738
- CLCN1 (chloride voltage-gated channel 1): ExTRI2; PMID 26021757
- CRY1 (cryptochrome circadian regulator 1): ExTRI2 (0 up, 2 down); PMID 26323038, 28790135, 26431207, 32246987
- DCK (deoxycytidine kinase): ExTRI2; PMID 31842285
- DDIT4 (DNA damage inducible transcript 4): ExTRI2; PMID 19557001
- DLC1 (DLC1 Rho GTPase activating protein): ExTRI2 (0 up, 2 down); PMID 24082123
- ESCO2 (establishment of sister chromatid cohesion N-acetyltransferase 2): ExTRI2; PMID 30779731, 30100344
- KDM6A (lysine demethylase 6A): ExTRI2 (0 up, 2 down); PMID 37679762
- MCM10 (minichromosome maintenance 10 replication initiation factor): ExTRI2 (0 up, 2 down); PMID 22570418
- MFN2 (mitofusin 2): ExTRI2; PMID 22438978
- MLF1 (myeloid leukemia factor 1): ExTRI2; PMID 35724990
- MYB (MYB proto-oncogene, transcription factor): ExTRI2; PMID 22910413
- MYC (MYC proto-oncogene, bHLH transcription factor): ExTRI2; PMID 35157958, 37858678
- NR2C2 (nuclear receptor subfamily 2 group C member 2): ExTRI2; PMID 28623141
- PPM1B (protein phosphatase, Mg2+/Mn2+ dependent 1B): ExTRI2; PMID 27158335
- PRDM9 (PR/SET domain 9): ExTRI2 (0 up, 2 down); PMID 37043057
- RASSF1 (Ras association domain family member 1): ExTRI2; PMID 21205828
- RGS2 (regulator of G protein signaling 2): ExTRI2 (0 up, 2 down); PMID 34041882, 25970626
- SETD7 (SET domain containing 7, histone lysine methyltransferase): ExTRI2 (0 up, 2 down); PMID 37043057
- STAT2 (signal transducer and activator of transcription 2): ExTRI2; PMID 21698215
- TP73 (tumor protein p73): ExTRI2; PMID 23085759
- WDR77 (WD repeat domain 77): ExTRI2 (1 up, 1 down); PMID 34373747
- YAP1 (Yes1 associated transcriptional regulator): ExTRI2; PMID 35724990

Targets with no sign in the literature, given a positive sign by the database's default rules (24):
- DDA1 (DET1 and DDB1 associated 1): ExTRI2; PMID 18606781
- DDB2 (damage specific DNA binding protein 2): ExTRI2; PMID 16473935
- CRBN (cereblon): ExTRI2; PMID 34033753, 32403132, 33478191, 34583995, 34764413, 34073624
- DCAF1 (DDB1 and CUL4 associated factor 1): ExTRI2; PMID 33355139, 24558487
- MDM2 (MDM2 proto-oncogene): ExTRI2; PMID 16861890
- PHIP (PHIP subunit of CUL4-Ring ligase complex): ExTRI2; PMID 37940188
- AMBRA1 (autophagy and beclin 1 regulator 1): ExTRI2; PMID 34362797
- CRY2 (cryptochrome circadian regulator 2): ExTRI2; PMID 26323038
- PNKP (polynucleotide kinase 3'-phosphatase): ExTRI2; PMID 23042680
- DTL (denticleless E3 ubiquitin protein ligase adapter): ExTRI2; PMID 37809049
- GRK5 (G protein-coupled receptor kinase 5): ExTRI2; PMID 22952844
- ZEB1 (zinc finger E-box binding homeobox 1): ExTRI2; PMID 33833131
- DCTN6 (dynactin subunit 6): ExTRI2; PMID 21237244, 22134138
- PER2 (period circadian regulator 2): ExTRI2; PMID 26323038
- COPS8 (COP9 signalosome subunit 8): ExTRI2; PMID 18606781
- DCAF13 (DDB1 and CUL4 associated factor 13): ExTRI2; PMID 33300431, 34775691, 38197079, 37353483
- CSNK1A1 (casein kinase 1 alpha 1): ExTRI2; PMID 28530236
- PYGO2 (pygopus family PHD finger 2): ExTRI2; PMID 26170450
- IL23A (interleukin 23 subunit alpha): ExTRI2; PMID 35634959
- SAMHD1 (SAM and HD domain containing deoxynucleoside triphosphate triphosphohydrolase 1): ExTRI2; PMID 22776683
- NF2 (NF2, moesin-ezrin-radixin like (MERLIN) tumor suppressor): ExTRI2; PMID 18332868
- PEX7 (peroxisomal biogenesis factor 7): ExTRI2; PMID 24989250
- TMPRSS2 (transmembrane serine protease 2): ExTRI2; PMID 8239878, 34162861, 32818215
- CLCN2 (chloride voltage-gated channel 2): ExTRI2; PMID 32466489
